Text mining of the figure suggests these Homo sapiens genes: SMAD7, SMAD2, JUN, KDM6A, SIAH1, ITCH, KLF10

Caption: The involvement of KLF10 in TGFβ/SMAD signaling pathway and estrogen signaling pathway, and the regulation of KLF10 expression and function at multiple levels (A) TGFβ binds to its membrane receptor, triggering the phosphorylation of SMAD2/SMAD3. The activated SMAD2 and SMAD3 form oligomeric complexes with SMAD4, which will then translocate into the nucleus to increase the expression of KLF10. KLF10 can further enhance the transcription of Smad 2 and inhibit the transcription of Smad 7, which further activates the TGFβ/SMAD signaling pathway. Estrogen binds to the intracellular estrogen receptor (ER) and then stimulates the expression of KLF10, which inhibits the transcription of BI-1 gene. The reduced expression of BI-1 induced the release of Ca2+ and consequently increased cell apoptosis in breast cancer. In addition, KLF10 can facilitate estrogen signaling-mediated increase of bone mineral density (BMD) and bone mineral content (BMC) (B) The expression and function of KLF10 can be regulated at multiple levels. TGFβ/SMAD signaling pathway and estrogen signaling can promote the transcription of Klf10. JunB and KDM6A can bind to the Klf10 gene promoter to facilitate its transcription. SIAH1 and FBW7, two E3 ubiquitin ligases, can bind to KLF10 protein and promote its degradation through the ubiquitin proteasome pathway. ITCH can induce the ubiquitination of KLF10, which would enhance the function of KLF10 to transactivate Foxp3 gene expression in regulatory T cells (Treg cells), thereby protecting against airway inflammation. AMPK-mediated phosphorylation of KLF10 can facilitate the effect of KLF10 on inhibiting lipogenic genes transcription. KLF10 and JARID1B can inhibit the transcription of Smad7 in a synergistic manner.
Paper: Krüppel-like factor 10 (KLF10) as a critical signaling mediator: Versatile functions in physiological and pathophysiological processes. Hong-Yang Luo, et al. Genes Dis. 2023 May;10(3):915-930. PMC10308129, F2
Pathway figure: Krüppel-like factor 10 (KLF10) as a critical signaling mediator: Versatile functions in physiological and pathophysiological processes
